One subsystem of Ankrah2021 - Genome scale metabolic model of Drosophila gut microbe Acetobacter pomorum (BioModels MODEL2002040003), a genome-scale metabolic model of Acetobacter pomorum: 11 reactions and 1 gene.

1. Acetoacetyl-CoA:acetate CoA-transferase, EC 6.2.1.3
   Acetoacetate + ATP + CoA -> Acetoacetyl-CoA + AMP + Diphosphate  (cytoplasm)
   Genes: ApDm4_1273

2. Fatty-acid-CoA ligase (decanoate transport via vectoral Co-A coupling), EC 6.2.1.3
   ATP [cytoplasm] + CoA [cytoplasm] + Decanoate (n-C10:0) [periplasm] + H+ [periplasm] -> AMP [cytoplasm] + Decanoyl-CoA (n-C10:0CoA) [cytoplasm] + H+ [cytoplasm] + Diphosphate [cytoplasm]
   Genes: ApDm4_1273

3. Fatty-acid-CoA ligase (dodecanoate transport via vectoral Co-A coupling), EC 6.2.1.3
   ATP [cytoplasm] + CoA [cytoplasm] + Dodecanoate (n-C12:0) [periplasm] + H+ [periplasm] -> AMP [cytoplasm] + Dodecanoyl-CoA (n-C12:0CoA) [cytoplasm] + H+ [cytoplasm] + Diphosphate [cytoplasm]
   Genes: ApDm4_1273

4. Fatty-acid-CoA ligase (tetradecanoate transport via vectoral Co-A coupling), EC 6.2.1.3
   ATP [cytoplasm] + CoA [cytoplasm] + H+ [periplasm] + tetradecanoate (n-C14:0) [periplasm] -> AMP [cytoplasm] + H+ [cytoplasm] + Diphosphate [cytoplasm] + Tetradecanoyl-CoA (n-C14:0CoA) [cytoplasm]
   Genes: ApDm4_1273

5. Fatty-acid-CoA ligase (tetradecenoate transport via vectoral Co-A coupling), EC 6.2.1.3
   ATP [cytoplasm] + CoA [cytoplasm] + H+ [periplasm] + tetradecenoate (n-C14:1) [periplasm] -> AMP [cytoplasm] + H+ [cytoplasm] + Diphosphate [cytoplasm] + Tetradecenoyl-CoA (n-C14:1CoA) [cytoplasm]
   Genes: ApDm4_1273

6. Fatty-acid-CoA ligase (hexadecanoate transport via vectoral Co-A coupling), EC 6.2.1.3
   ATP [cytoplasm] + CoA [cytoplasm] + H+ [periplasm] + Hexadecanoate (n-C16:0) [periplasm] -> AMP [cytoplasm] + H+ [cytoplasm] + Palmitoyl-CoA (n-C16:0CoA) [cytoplasm] + Diphosphate [cytoplasm]
   Genes: ApDm4_1273

7. Fatty-acid-CoA ligase (hexadecenoate transport via vectoral Co-A coupling), EC 6.2.1.3
   ATP [cytoplasm] + CoA [cytoplasm] + H+ [periplasm] + Hexadecenoate (n-C16:1) [periplasm] -> AMP [cytoplasm] + H+ [cytoplasm] + Hexadecenoyl-CoA (n-C16:1CoA) [cytoplasm] + Diphosphate [cytoplasm]
   Genes: ApDm4_1273

8. Fatty-acid-CoA ligase (octadecanoate transport via vectoral Co-A coupling), EC 6.2.1.3
   ATP [cytoplasm] + CoA [cytoplasm] + H+ [periplasm] + octadecanoate (n-C18:0) [periplasm] -> AMP [cytoplasm] + H+ [cytoplasm] + Diphosphate [cytoplasm] + Stearoyl-CoA (n-C18:0CoA) [cytoplasm]
   Genes: ApDm4_1273

9. Fatty-acid-CoA ligase (octadecenoate transport via vectoral Co-A coupling), EC 6.2.1.3
   ATP [cytoplasm] + CoA [cytoplasm] + H+ [periplasm] + octadecenoate (n-C18:1) [periplasm] -> AMP [cytoplasm] + H+ [cytoplasm] + Octadecenoyl-CoA (n-C18:1CoA) [cytoplasm] + Diphosphate [cytoplasm]
   Genes: ApDm4_1273

10. Fatty-acid-CoA ligase (hexanoate transport via vectoral Co-A coupling), EC 6.2.1.3
   ATP [cytoplasm] + CoA [cytoplasm] + H+ [periplasm] + Hexanoate (n-C6:0) [periplasm] -> AMP [cytoplasm] + H+ [cytoplasm] + Hexanoyl-CoA (n-C6:0CoA) [cytoplasm] + Diphosphate [cytoplasm]
   Genes: ApDm4_1273

11. Fatty-acid-CoA ligase (octanoate transport via vectoral Co-A coupling), EC 6.2.1.3
   ATP [cytoplasm] + CoA [cytoplasm] + H+ [periplasm] + octanoate (n-C8:0) [periplasm] -> AMP [cytoplasm] + H+ [cytoplasm] + Octanoyl-CoA (n-C8:0CoA) [cytoplasm] + Diphosphate [cytoplasm]
   Genes: ApDm4_1273

Subsystem: Fatty acid biosynthesis